NR1I2 (nuclear receptor subfamily 1 group I member 2)
Homo sapiens, PhosphoSitePlus regulatory sites

Protein type: DNA-binding; Nuclear receptor
UniProt: O75469

Modified sites with a known effect (17):
- S8 phosphorylation: MEVRPKEsWNHADFV | function: molecular association, regulation | process: transcription, altered | protein binding: RXRA (disrupted) | note: inhibits transcription | PMID 19617467
- T57 phosphorylation: GYHFNVMtCEGCKGF | domain zf-C4 | function: molecular association, regulation; intracellular localization; activity, inhibited | process: transcription, altered; transcription, inhibited | other binding: DNA (effect not reported); DNA (disrupted) | note: inhibits transcription; PXR T57D (but not T57A) mutant fails to bind to the CYP3A4 promoter | PMID 19171678; 19617467
- K109 acetylation: CLESGMKkEMIMSDE | domain zf-C4 | function: molecular association, regulation; protein conformation | process: transcription, inhibited | protein binding: RXRA (disrupted) | other binding: DNA (disrupted) | note: inhibits dimerization | PMID 26855179
- S114 phosphorylation: MKKEMIMsDEAVEER | function: molecular association, regulation | process: transcription, inhibited | other binding: DNA (disrupted) | PMID 24184507
- T133 phosphorylation: KRKKSERtGTQPLGV | function: molecular association, regulation | other binding: DNA (disrupted) | PMID 24184507
- T135 phosphorylation: KKSERTGtQPLGVQG | function: molecular association, regulation | protein binding: RXRA (disrupted) | other binding: DNA (disrupted) | PMID 24184507; 32205367
- S167 phosphorylation: KTFDTTFsHFKNFRL | process: transcription, inhibited | PMID 24184507
- K170 acetylation: DTTFSHFkNFRLPGV | function: intracellular localization | process: cell motility, induced; cell adhesion, induced | note: TIP60-PXR complex | PMID 28623334
- S208 phosphorylation: QVRKDLCsLKVSLQL | function: molecular association, regulation | process: transcription, altered | protein binding: N-CoR1 (induced); FGR (disrupted); RXRA (disrupted) | note: inhibits transcription | PMID 19617467
- S221 phosphorylation: QLRGEDGsVWNYKPP | function: molecular association, regulation | process: transcription, inhibited | protein binding: SMRT (induced); SRC-1 (disrupted); N-CoR1 (induced); GRIP1 (disrupted); RKIP (disrupted); RXRA (disrupted) | PMID 32205367
- T248 phosphorylation: PHMADMStYMFKGII | domain Hormone_recep | function: molecular association, regulation | process: transcription, induced | other binding: DNA (disrupted) | PMID 22976785
- Y249 phosphorylation: HMADMSTyMFKGIIS | domain Hormone_recep | process: transcription, inhibited | PMID 22976785
- T290 phosphorylation: LCQLRFNtVFNAETG | domain Hormone_recep | function: molecular association, regulation; intracellular localization | process: transcription, inhibited | protein binding: HSP90A (induced); DNAJC7 (induced) | PMID 22829544; 25074870
- S305 phosphorylation: TWECGRLsYCLEDTA | domain Hormone_recep | function: molecular association, regulation | process: transcription, altered | protein binding: N-CoR1 (induced); FGR (disrupted); RXRA (disrupted) | note: inhibits transcription | PMID 19617467
- S350 phosphorylation: MQAISLFsPDRPGVL | domain Hormone_recep | function: protein degradation; acetylation; molecular association, regulation; ubiquitination; intracellular localization; protein conformation; activity, inhibited | process: transcription, induced; transcription, inhibited; transcription, altered | protein binding: RORA (induced); RXRA (disrupted); FGR (induced); HSP90A (induced); N-CoR1 (disrupted); HSP90A (disrupted); HNF4 alpha (induced); DNAJC7 (disrupted) | PMID 18784074; 19617467; 22829544; 23264496; 26119819; 32798464; 35053380
- T408 phosphorylation: RSINAQHtQRLLRIQ | domain Hormone_recep | function: protein degradation; molecular association, regulation; intracellular localization | process: autophagy, induced; transcription, inhibited; transcription, altered | protein binding: FGR (induced); N-CoR1 (disrupted); RXRA (disrupted) | PMID 19617467; 26534988
- T422 phosphorylation: QDIHPFAtPLMQELF | function: molecular association, regulation | process: transcription, inhibited | other binding: DNA (disrupted) | PMID 22976785
